Organism: Homo sapiens

Complexes listed under this subunit:
- [this subunit] x2 [PDB; PDB:7sc4]

Subunit: ITGA2B